Organism: Homo sapiens

Regulation collected from pathway and interaction resources:
- CEP135 (Centrosomal protein of 135 kDa) activates [this gene product] [IntAct, Lit-BM-17, SIGNOR; PMID 23511974]
- FBXW5 (F-box/WD repeat-containing protein 5) inhibits [this gene product] [SIGNOR; PMID 21725316]
- NUP62 (Nuclear pore glycoprotein p62) activates [this gene product] [SIGNOR; PMID 24107630]
- FOXP3 (Forkhead box protein P3) regulates transcription of [this gene product] [HTRIdb; PMID 20554955]

Intercellular roles and location: intracellular

Target: SASS6
Identifier: Q6UVJ0
Protein name: Spindle assembly abnormal protein 6 homolog